Regulon: kdgR regulon
Organism: Bacillus subtilis 168
Source: SubtiWiki
transcriptional repressor of the pectin utilization operon (LacI family)
Regulator gene: transcriptional repressor of the Kdg operon (KdgR-galacturonate)
Function: regulation of galacturonic acid utilization
Locus: BSU_22120

Repressed targets (6):
Operon kdgR-kdgK-kdgA-kdgT
  - kdgR (BSU_22120), transcriptional repressor of the pectin utilization operon (LacI family)
  - kdgK (BSU_22110), 2-dehydro-3-deoxygluconokinase
  - kdgA (BSU_22100), 2-dehydro-3-deoxy-phosphogluconate aldolase
  - kdgT (BSU_22090), 2-keto-3-deoxygluconate permease
Operon kduI-kduD
  - kduI (BSU_22130), 5-keto-4-deoxyuronate isomerase
  - kduD (BSU_22140), 2-dehydro-3-deoxy-D-gluconate 5-dehydrogenase
